ModelSEED biochemistry: reactions without an EC number (Primary Database) (part 78 of 108)

21104 reactions.

H2O + 25-substituted-cholesteryl beta-D-glucoside <=> D-Glucose + 25-substituted-cholesterol
  58312, rxn54444; Rhea 58312, 58313, 58314, 58315
Cholesterol + beta-D-glucosyl-(1<->1')-N-hexadecanoylsphing-4-enine <=> Cholesteryl-beta-D-glucoside + sphing-4-enine-16-ceramide
  58316, rxn54445; dG'0 0.2 +/- 0.3 kcal/mol (eQuilibrator); Rhea 58316, 58317, 58318, 58319
Cholesterol + beta-D-glucosyl-N-(9Z-octadecenoyl)-sphing-4E-enine <=> Cholesteryl-beta-D-glucoside + N-(9Z-octadecenoyl)-sphing-4-enine
  58324, rxn54446; dG'0 0.2 +/- 0.3 kcal/mol (eQuilibrator); Rhea 58324, 58325, 58326, 58327
NADP + (Z)-non-6-en-1-ol <=> NADPH + H+ + (Z)-non-6-enal
  58328, rxn54447; dG'0 6.9 +/- 0.3 kcal/mol (eQuilibrator); Rhea 58328, 58329, 58330, 58331
NADP + (E)-non-2-en-1-ol <=> NADPH + H+ + (E)-2-nonen-1-al
  58332, rxn54448; dG'0 6.9 +/- 0.3 kcal/mol (eQuilibrator); Rhea 58332, 58333, 58334, 58335
H2O + beta-D-glucosyl-(1->3)-O-chenodeoxycholate => D-Glucose + Chenodiol
  58340, rxn54449; dG'0 -3.2 +/- 0.4 kcal/mol (eQuilibrator); Rhea 58340, 58341, 58342, 58343
H2O + beta-D-glucosyl-(1->3)-O-lithocholate => D-Glucose + Lithocholate
  58344, rxn54450; dG'0 -3.2 +/- 0.4 kcal/mol (eQuilibrator); Rhea 58344, 58345, 58346, 58347
2 O2 + 2 2-Oxoglutarate + N(omega),N(omega)'-dimethyl-L-arginyl-[protein] <=> 2 CO2 + 2 Succinate + 2 Formaldehyde + L-Arginyl-protein
  58348, rxn54451; Rhea 58348, 58349, 58350, 58351; not balanced as written (CPDFORMERROR)
O2 + 2-Oxoglutarate + N(omega),N(omega)-dimethyl-L-arginyl-[protein] <=> CO2 + Succinate + Formaldehyde + N(omega)-methyl-L-arginyl-[protein]
  58352, rxn54452; Rhea 58352, 58353, 58354, 58355; not balanced as written (CPDFORMERROR)
O2 + 2-Oxoglutarate + N(omega)-methyl-L-arginyl-[protein] <=> CO2 + Succinate + Formaldehyde + L-Arginyl-protein
  58356, rxn54453; Rhea 58356, 58357, 58358, 58359; not balanced as written (CPDFORMERROR)
O2 + 2-Oxoglutarate + L-lysyl-[protein] <=> CO2 + Succinate + (5S)-5-hydroxy-L-lysyl-[protein]
  58360, rxn54454; Rhea 58360, 58361, 58362, 58363; not balanced as written (CPDFORMERROR)
NADP + (2E,6Z)-nona-2,6-dien-1-ol <=> NADPH + H+ + Nona-2,6-dienal
  58368, rxn54455; dG'0 6.9 +/- 0.3 kcal/mol (eQuilibrator); Rhea 58368, 58369, 58370, 58371
NADP + (E)-oct-2-en-1-ol <=> NADPH + H+ + (E)-oct-2-enal
  58372, rxn54456; dG'0 6.9 +/- 0.3 kcal/mol (eQuilibrator); Rhea 58372, 58373, 58374, 58375
NADP + n-Decanol <=> NADPH + H+ + Decanal
  58376, rxn54457; dG'0 6.9 +/- 0.3 kcal/mol (eQuilibrator); Rhea 58376, 58377, 58378, 58379
NADP + 1-Nonanol <=> NADPH + H+ + nonanal
  58380, rxn54458; dG'0 6.9 +/- 0.3 kcal/mol (eQuilibrator); Rhea 58380, 58381, 58382, 58383
O2 + 2 H+ + 3-hexaprenyl-4-aminobenzoate + 2 reduced [2Fe-2S]-[ferredoxin] <=> H2O + 3-hexaprenyl-4-amino-5-hydroxybenzoate + 2 oxidized [2Fe-2S]-[ferredoxin]
  58392, rxn54459; Rhea 58392, 58393, 58394, 58395; not balanced as written (CPDFORMERROR)
O2 + 5 H+ + 3-hexaprenyl-4-amino-5-hydroxybenzoate + 4 reduced [2Fe-2S]-[ferredoxin] <=> H2O + NH3 + 3-Hexaprenyl-4,5-dihydroxybenzoate + 4 oxidized [2Fe-2S]-[ferredoxin]
  58396, rxn54460; Rhea 58396, 58397, 58398, 58399; not balanced as written (CPDFORMERROR)
NADP + 1-undecanol <=> NADPH + H+ + undecanal
  58408, rxn54461; dG'0 6.9 +/- 0.3 kcal/mol (eQuilibrator); Rhea 58408, 58409, 58410, 58411
3 H+ + H2S + L-Aspartate4-semialdehyde + reduced 2[4Fe-4S]-[ferredoxin] <=> H2O + Homocysteine + oxidized 2[4Fe-4S]-[ferredoxin]
  58412, rxn54462; Rhea 58412, 58413, 58414, 58415; not balanced as written (CPDFORMERROR)
NADP + (E)-4-hydroxynon-2-en-1-ol <=> NADPH + H+ + 4-hydroxy-2-nonenal
  58416, rxn54463; dG'0 6.9 +/- 0.3 kcal/mol (eQuilibrator); Rhea 58416, 58417, 58418, 58419
NADP + Prenol <=> NADPH + H+ + 3-Methylbut-2-enal
  58420, rxn54464; dG'0 6.9 +/- 0.3 kcal/mol (eQuilibrator); MetaCyc RXN-23340; Rhea 58420, 58421, 58422, 58423
NADP + (E,E)-2,4-hexadien-1-ol <=> NADPH + H+ + 2,4-Hexadienal
  58428, rxn54465; dG'0 6.9 +/- 0.3 kcal/mol (eQuilibrator); Rhea 58428, 58429, 58430, 58431
NADP + (E)-4-oxonon-2-en-1-ol <=> NADPH + H+ + (E)-4-oxonon-2-enal
  58432, rxn54466; dG'0 6.9 +/- 0.3 kcal/mol (eQuilibrator); Rhea 58432, 58433, 58434, 58435
NADP + 4-methylpentan-1-ol <=> NADPH + H+ + Isohexanal
  58436, rxn54467; dG'0 6.9 +/- 0.3 kcal/mol (eQuilibrator); Rhea 58436, 58437, 58438, 58439
3 S-Adenosyl-L-methionine + N-terminal glycyl-L-lysyl-L-glutamyl-[protein] <=> 3 S-Adenosyl-homocysteine + 3 H+ + N-terminal N,N,N-trimethyl-glycyl-L-lysyl-L-glutamyl-[protein]
  58440, rxn54468; Rhea 58440, 58441, 58442, 58443; not balanced as written (CPDFORMERROR)
S-Adenosyl-L-methionine + N-terminal glycyl-L-lysyl-L-glutamyl-[protein] <=> S-Adenosyl-homocysteine + H+ + N-terminal N-methyl-glycyl-L-lysyl-L-glutamyl-[protein]
  58444, rxn54469; Rhea 58444, 58445, 58446, 58447; not balanced as written (CPDFORMERROR)
S-Adenosyl-L-methionine + N-terminal N-methyl-glycyl-L-lysyl-L-glutamyl-[protein] <=> S-Adenosyl-homocysteine + H+ + N-terminal N,N-dimethyl-glycyl-L-lysyl-L-glutamyl-[protein]
  58448, rxn54470; Rhea 58448, 58449, 58450, 58451; not balanced as written (CPDFORMERROR)
S-Adenosyl-L-methionine + N-terminal N,N-dimethyl-glycyl-L-lysyl-L-glutamyl-[protein] <=> S-Adenosyl-homocysteine + H+ + N-terminal N,N,N-trimethyl-glycyl-L-lysyl-L-glutamyl-[protein]
  58452, rxn54471; Rhea 58452, 58453, 58454, 58455; not balanced as written (CPDFORMERROR)
H2O + alpha-Mannosylglycerate <=> D-Mannose + Glycerate
  58456, rxn54472; dG'0 -1.4 +/- 0.6 kcal/mol (eQuilibrator); Rhea 58456, 58457, 58458, 58459
Glycerophosphocholine + an acyl-CoA <=> CoA + a monoacyl-sn-glycero-3-phosphocholine
  58460, rxn54473; Rhea 58460, 58461, 58462, 58463; not balanced as written (MI:C:-1/H:-1/O:-1/R:1)
UDP-N-acetylglucosamine + a neolactoside nLc4Cer <=> UDP + H+ + a neolactoside IV(3)-beta-GlcNAc-nLc4Cer
  58464, rxn54474; Rhea 58464, 58465, 58466, 58467
2 O2 + 2 2-Oxoglutarate + N(omega),N(omega)-dimethyl-L-arginyl-[protein] <=> 2 CO2 + 2 Succinate + 2 Formaldehyde + L-Arginyl-protein
  58468, rxn54475; Rhea 58468, 58469, 58470, 58471; not balanced as written (CPDFORMERROR)
O2 + 2-Oxoglutarate + N(omega),N(omega)'-dimethyl-L-arginyl-[protein] <=> CO2 + Succinate + Formaldehyde + N(omega)-methyl-L-arginyl-[protein]
  58472, rxn54476; Rhea 58472, 58473, 58474, 58475; not balanced as written (CPDFORMERROR)
Glycerophosphocholine + an acyl-CoA <=> CoA + a 1-acyl-sn-glycero-3-phosphocholine
  58476, rxn54477; Rhea 58476, 58477, 58478, 58479
H2O + ATP + Acetyl-CoA + a cytidine in mRNA <=> ADP + Phosphate + CoA + H+ + an N(4)-acetylcytidine in mRNA
  58480, rxn54478; Rhea 58480, 58481, 58482, 58483; not balanced as written (CPDFORMERROR)
H2O + N-(acetyl)-sphing-4-enine <=> Acetate + Sphingoid
  58484, rxn54479; dG'0 -1.9 +/- 0.5 kcal/mol (eQuilibrator); Rhea 58484, 58485, 58486, 58487
NADH + O2 + H+ + gamma-butyrobetaine => H2O + NAD + 4-Oxobutanoate + (CH3)3N
  58488, rxn54480; Rhea 58488, 58489, 58490, 58491
NADH + O2 + H+ + Choline => H2O + NAD + Glycolaldehyde + (CH3)3N
  58496, rxn54481; Rhea 58496, 58497, 58498, 58499
NADH + O2 + H+ + BET => H2O + NAD + Glyoxalate + (CH3)3N
  58500, rxn54482; Rhea 58500, 58501, 58502, 58503
H2O + 4-Carboxy-2-oxo-3-hexenedioate <=> (2S)-2-hydroxy-4-oxobutane-1,2,4-tricarboxylate
  58508, rxn54483; dG'0 -1.6 +/- 0.5 kcal/mol (eQuilibrator); Rhea 58508, 58509, 58510, 58511
NADPH + H+ + 1-hexadecanoyl-2-(5-oxopentanoyl)-sn-glycero-3-phosphocholine <=> NADP + 1-hexadecanoyl-2-(5-hydroxypentanoyl)-sn-glycero-3-phosphocholine
  58512, rxn54484; dG'0 -6.9 +/- 0.3 kcal/mol (eQuilibrator); Rhea 58512, 58513, 58514, 58515
O2 + Geissoschizine + reduced [NADPH--hemoprotein reductase] <=> 2 H2O + 15alpha-stemmadenine intermediate I + oxidized [NADPH--hemoprotein reductase]
  58516, rxn54485; Rhea 58516, 58517, 58518, 58519; not balanced as written (CPDFORMERROR)
O2 + Geissoschizine + reduced [NADPH--hemoprotein reductase] <=> H2O + Formate + H+ + Akuammicine + oxidized [NADPH--hemoprotein reductase]
  58520, rxn54486; Rhea 58520, 58521, 58522, 58523; not balanced as written (CPDFORMERROR)
H2O + NADPH + 15alpha-stemmadenine intermediate I <=> NADP + Formate + (16S)-deshydroxymethyl-stemmadenine
  58524, rxn54487; Rhea 58524, 58525, 58526, 58527
H2O + NADPH + 15alpha-stemmadenine intermediate I <=> NADP + Formate + (16R)-deshydroxymethyl-stemmadenine
  58528, rxn54488; Rhea 58528, 58529, 58530, 58531
H2O + 15alpha-stemmadenine intermediate I <=> Formate + H+ + Akuammicine
  58532, rxn54489; Rhea 58532, 58533, 58534, 58535
Glycine + Palmitoyl-CoA <=> CoA + H+ + N-hexadecanoylglycine
  58536, rxn54490; Rhea 58536, 58537, 58538, 58539
O2 + 2 L-Ascorbate + N-dodecanoylglycine => H2O + 2 H+ + 2 Ascorbate radical + N-dodecanoyl-(2S)-hydroxyglycine
  58540, rxn54491; Rhea 58540, 58541, 58542, 58543
O2 + 2 L-Ascorbate + N-tetradecanoylglycine => H2O + 2 H+ + 2 Ascorbate radical + N-tetradecanoyl-(2S)-hydroxyglycine
  58544, rxn54492; Rhea 58544, 58545, 58546, 58547
O2 + 2 L-Ascorbate + N-(9Z,12Z,15Z)-octadecatrienoylglycine => H2O + 2 H+ + 2 Ascorbate radical + N-(9Z,12Z,15Z)-octadecatrienoyl-(2S)-hydroxyglycine
  58548, rxn54493; Rhea 58548, 58549, 58550, 58551
H2O + 15alpha-stemmadenine intermediate II => Formate + (16R)-deshydroxymethyl-stemmadenine
  58552, rxn54494; Rhea 58552, 58553, 58554, 58555
H2O + 15alpha-stemmadenine intermediate II => Formate + (16S)-deshydroxymethyl-stemmadenine
  58556, rxn54495; Rhea 58556, 58557, 58558, 58559
NADP + 15alpha-stemmadenine intermediate II <=> NADPH + 15alpha-stemmadenine intermediate I
  58560, rxn54496; MetaCyc RXN-19984; Rhea 58560, 58561, 58562, 58563
NADP + Stemmadenine <=> NADPH + H+ + 15alpha-stemmadenine intermediate II
  58564, rxn54497; dG'0 6.8 +/- 0.3 kcal/mol (eQuilibrator); MetaCyc RXN-19983; Rhea 58564, 58565, 58566, 58567
Acetyl-CoA + H+ + Stemmadenine <=> CoA + O-acetyl-15alpha-stemmadenine
  58568, rxn54498; MetaCyc RXN-19971; Rhea 58568, 58569, 58570, 58571
O2 + O-acetyl-15alpha-stemmadenine <=> H2O2 + precondylocarpine acetate
  58572, rxn54499; MetaCyc RXN-19972; Rhea 58572, 58573, 58574, 58575
NADP + dihydroprecondylocarpine acetate <=> NADPH + H+ + precondylocarpine acetate
  58576, rxn54500; MetaCyc RXN-19978; Rhea 58576, 58577, 58578, 58579
dihydroprecondylocarpine acetate <=> Acetate + 2 H+ + Catharanthine
  58580, rxn54501; Rhea 58580, 58581, 58582, 58583
dihydroprecondylocarpine acetate <=> Acetate + H+ + Tabersonine
  58584, rxn54502; Rhea 58584, 58585, 58586, 58587
NADPH + dihydroprecondylocarpine acetate <=> NADP + Acetate + (+)-vincadifformine
  58588, rxn54503; Rhea 58588, 58589, 58590, 58591
NADPH + H+ + 1-hexadecanoyl-2-(9-oxononanoyl)-sn-glycero-3-phosphocholine <=> NADP + 1-hexadecanoyl-2-(9-hydroxynonanoyl)-sn-glycero-3-phosphocholine
  58592, rxn54504; dG'0 -6.9 +/- 0.3 kcal/mol (eQuilibrator); Rhea 58592, 58593, 58594, 58595
O2 + 2 L-Ascorbate + N-(9Z-octadecenoyl)glycine => H2O + 2 H+ + 2 Ascorbate radical + N-(9Z-octadecenoyl)-(2S)-hydroxyglycine
  58600, rxn54505; Rhea 58600, 58601, 58602, 58603
NADH + O2 + FAD + H+ => NAD + FADH2-C4alpha-hydroperoxide
  58604, rxn54506; Rhea 58604, 58605, 58606, 58607
O2 + 2 L-Ascorbate + N-decanoylglycine => H2O + 2 H+ + 2 Ascorbate radical + N-decanoyl-(2S)-hydroxyglycine
  58608, rxn54507; Rhea 58608, 58609, 58610, 58611
O2 + 2 L-Ascorbate + N-octanoylglycine => H2O + 2 H+ + 2 Ascorbate radical + N-octanoyl-(2S)-hydroxyglycine
  58612, rxn54508; Rhea 58612, 58613, 58614, 58615
N-octanoyl-(2S)-hydroxyglycine <=> Glyoxalate + octanamide
  58616, rxn54509; dG'0 -2.3 +/- 0.7 kcal/mol (eQuilibrator); Rhea 58616, 58617, 58618, 58619
N-decanoyl-(2S)-hydroxyglycine <=> Glyoxalate + decanamide
  58620, rxn54510; dG'0 -2.3 +/- 0.7 kcal/mol (eQuilibrator); Rhea 58620, 58621, 58622, 58623
N-dodecanoyl-(2S)-hydroxyglycine <=> Glyoxalate + Dodecanamide
  58624, rxn54511; dG'0 -2.3 +/- 0.7 kcal/mol (eQuilibrator); Rhea 58624, 58625, 58626, 58627
NADPH + 2 H+ + Rifamycin + FADH2-C4alpha-hydroperoxide <=> H2O + NADP + FADH2 + rifamycin SV hemiaminal
  58628, rxn54512; Rhea 58628, 58629, 58630, 58631
N-tetradecanoyl-(2S)-hydroxyglycine <=> Glyoxalate + Myristamide
  58632, rxn54513; dG'0 -2.3 +/- 0.7 kcal/mol (eQuilibrator); Rhea 58632, 58633, 58634, 58635
N-(9Z-octadecenoyl)-(2S)-hydroxyglycine <=> Glyoxalate + Oleamide
  58636, rxn54514; dG'0 -2.3 +/- 0.7 kcal/mol (eQuilibrator); Rhea 58636, 58637, 58638, 58639
2 S-Adenosyl-L-methionine + a 5'-end (5'-phospho)-ribonucleoside-RNA <=> 2 S-Adenosyl-homocysteine + a 5'-end (5'-bismethylphospho)-ribonucleoside-RNA
  58640, rxn54515; Rhea 58640, 58641, 58642, 58643; not balanced as written (CPDFORMERROR)
N-(9Z,12Z,15Z)-octadecatrienoyl-(2S)-hydroxyglycine <=> Glyoxalate + (9Z,12Z,15Z)-octadecatrienamide
  58644, rxn54516; dG'0 -2.3 +/- 0.7 kcal/mol (eQuilibrator); Rhea 58644, 58645, 58646, 58647
rifamycin SV hemiaminal <=> H+ + rifamycin SV ortho-naphthoquinone carboxamide
  58648, rxn54517; Rhea 58648, 58649, 58650, 58651
S-Adenosyl-L-methionine + a 5'-end (5'-phospho)-ribonucleoside-RNA <=> S-Adenosyl-homocysteine + a 5'-end (5'-methylphospho)-ribonucleoside-RNA
  58656, rxn54519; Rhea 58656, 58657, 58658, 58659; not balanced as written (CPDFORMERROR)
S-Adenosyl-L-methionine + a 5'-end (5'-methylphospho)-ribonucleoside-RNA <=> S-Adenosyl-homocysteine + a 5'-end (5'-bismethylphospho)-ribonucleoside-RNA
  58660, rxn54520; Rhea 58660, 58661, 58662, 58663; not balanced as written (CPDFORMERROR)
(S)-2-Hydroxyglutarate + a_quinone <=> 2-Oxoglutarate + a quinol
  58664, rxn54521; Rhea 58664, 58665, 58666, 58667
NADP + 3-deoxyfructose <=> NADPH + H+ + 3-deoxyglucosone
  58668, rxn54522; dG'0 6.9 +/- 0.3 kcal/mol (eQuilibrator); Rhea 58668, 58669, 58670, 58671
Glucuronate <=> D-Glucuronic acid
  58672, rxn54523; dG'0 1.9 +/- 0.4 kcal/mol (eQuilibrator); Rhea 58672, 58673, 58674, 58675
NADPH + O2 + H+ + Rifamycin => H2O + NADP + rifamycin SV ortho-naphthoquinone carboxamide
  58676, rxn54524; Rhea 58676, 58677, 58678, 58679
FADH2 + Sulfur-Acceptors <=> FAD + 2 H+ + Donor-H2
  58680, rxn54525; Rhea 58680, 58681, 58682, 58683; not balanced as written (CI:2)
NADPH + O2 + FAD + H+ => NADP + FADH2-C4alpha-hydroperoxide
  58684, rxn54526; Rhea 58684, 58685, 58686, 58687
NADH + O2 + H+ + Rifamycin => H2O + NAD + rifamycin SV ortho-naphthoquinone carboxamide
  58688, rxn54527; Rhea 58688, 58689, 58690, 58691
NADH + 2 H+ + Rifamycin + FADH2-C4alpha-hydroperoxide <=> H2O + NAD + FADH2 + rifamycin SV hemiaminal
  58692, rxn54528; Rhea 58692, 58693, 58694, 58695
NADPH + O2 + Rifampin => H2O + NADP + rifampicin ortho-naphthoquinone carboxamide
  58696, rxn54529; Rhea 58696, 58697, 58698, 58699
NADPH + Rifampin + FADH2-C4alpha-hydroperoxide <=> H2O + NADP + FADH2 + rifampicin hemiaminal
  58700, rxn54530; Rhea 58700, 58701, 58702, 58703
rifampicin hemiaminal <=> rifampicin ortho-naphthoquinone carboxamide
  58704, rxn54531; Rhea 58704, 58705, 58706, 58707
NADH + O2 + Rifampin => H2O + NAD + rifampicin ortho-naphthoquinone carboxamide
  58712, rxn54533; Rhea 58712, 58713, 58714, 58715
NADH + Rifampin + FADH2-C4alpha-hydroperoxide <=> H2O + NAD + FADH2 + rifampicin hemiaminal
  58716, rxn54534; Rhea 58716, 58717, 58718, 58719
NADPH + O2 + Nicotine => H2O + NADP + trans-(S)-nicotine N(1')-oxide
  58720, rxn54535; MetaCyc RXN66-81; Rhea 58720, 58721, 58722, 58723
S-Adenosyl-L-methionine + adenosine(4220) in 28S rRNA <=> S-Adenosyl-homocysteine + H+ + N(6)-methyladenosine(4220) in 28S rRNA
  58724, rxn54536; Rhea 58724, 58725, 58726, 58727; not balanced as written (CPDFORMERROR)
S-Adenosyl-L-methionine + adenosine in rRNA <=> S-Adenosyl-homocysteine + H+ + N(6)-methyladenosine in rRNA
  58728, rxn54537; Rhea 58728, 58729, 58730, 58731; not balanced as written (CPDFORMERROR)
H2O + 5-methyl-CTP => PPi + H+ + 5-methyl-CMP
  58732, rxn54538; dG'0 -9.5 +/- 1.6 kcal/mol (dGPredictor); Rhea 58732, 58733, 58734, 58735
H2O + TTP => PPi + H+ + 5-methyl-UMP
  58736, rxn54539; dG'0 -9.5 +/- 1.6 kcal/mol (dGPredictor); Rhea 58736, 58737, 58738, 58739
H2O + pseudo-UTP => PPi + H+ + Pseudouridine 5'-phosphate
  58740, rxn54540; Rhea 58740, 58741, 58742, 58743
S-Adenosyl-L-methionine + desmethylnectriapyrone <=> S-Adenosyl-homocysteine + H+ + nectriapyrone
  58748, rxn54541; Rhea 58748, 58749, 58750, 58751
NADPH + H+ + 1-hexadecanoyl-2-(7-oxoheptanoyl)-sn-glycero-3-phosphocholine <=> NADP + 1-hexadecanoyl-2-(7-hydroxyheptanoyl)-sn-glycero-3-phosphocholine
  58752, rxn54542; dG'0 -6.9 +/- 0.3 kcal/mol (eQuilibrator); Rhea 58752, 58753, 58754, 58755
NADPH + H+ + 1-hexadecanoyl-2-(5-oxopentanoyl)-sn-glycero-3-phosphoethanolamine <=> NADP + 1-hexadecanoyl-2-(5-hydroxypentanoyl)-sn-glycero-3-phosphoethanolamine
  58756, rxn54543; dG'0 -6.9 +/- 0.3 kcal/mol (eQuilibrator); Rhea 58756, 58757, 58758, 58759
NADPH + H+ + 1-hexadecanoyl-2-(5-oxopentanoyl)-sn-glycero-3-phospho-(1'-sn-glycerol) <=> NADP + 1-hexadecanoyl-2-(5-hydroxypentanoyl)-sn-glycero-3-phospho-(1'-sn-glycerol)
  58760, rxn54544; dG'0 -6.9 +/- 0.3 kcal/mol (eQuilibrator); Rhea 58760, 58761, 58762, 58763
NADPH + H+ + 1-hexadecanoyl-2-(5-oxopentanoyl)-sn-glycero-3-phosphate <=> NADP + 1-hexadecanoyl-2-(5-hydroxypentanoyl)-sn-glycero-3-phosphate
  58764, rxn54545; dG'0 -6.9 +/- 0.3 kcal/mol (eQuilibrator); Rhea 58764, 58765, 58766, 58767
NADPH + H+ + 1-O-(1Z-hexadecenyl)-2-(5-oxopentanoyl)-sn-glycero-3-phosphocholine <=> NADP + 1-O-(1Z-hexadecenyl)-2-(5-hydroxypentanoyl)-sn-glycero-3-phosphocholine
  58768, rxn54546; dG'0 -6.9 +/- 0.3 kcal/mol (eQuilibrator); Rhea 58768, 58769, 58770, 58771
NADPH + H+ + 1-O-hexadecyl-2-(5-oxopentanoyl)-sn-glycero-3-phosphocholine <=> NADP + 1-O-hexadecyl-2-(5-hydroxypentanoyl)-sn-glycero-3-phosphocholine
  58772, rxn54547; dG'0 -6.9 +/- 0.3 kcal/mol (eQuilibrator); Rhea 58772, 58773, 58774, 58775
NADP + pyridine 3-methanol <=> NADPH + H+ + Nicotinaldehyde
  58776, rxn54548; dG'0 6.9 +/- 0.3 kcal/mol (eQuilibrator); Rhea 58776, 58777, 58778, 58779
S-Adenosyl-L-methionine + a 5'-end triphospho-guanosine-ribonucleotide-snRNA <=> S-Adenosyl-homocysteine + a 5'-end methyltriphosphate-guanosine-ribonucleotide-snRNA
  58780, rxn54549; Rhea 58780, 58781, 58782, 58783; not balanced as written (CPDFORMERROR)
O2 + 2-Oxoglutarate + a 5'-end methyltriphosphate-guanosine-ribonucleotide-snRNA <=> CO2 + Succinate + Formaldehyde + H+ + a 5'-end triphospho-guanosine-ribonucleotide-snRNA
  58784, rxn54550; Rhea 58784, 58785, 58786, 58787; not balanced as written (CPDFORMERROR)
Malonyl-CoA + a flavonol 7-O-beta-D-glucoside <=> CoA + a flavonol 7-O-(6-O-malonyl-beta-D-glucoside)
  58796, rxn54552; Rhea 58796, 58797, 58798, 58799
H2O + 3',3'-cGAMP <=> H+ + 5'-pApG-3'
  58800, rxn54553; MetaCyc RXN-23274; Rhea 58800, 58801, 58802, 58803
H2O + 5'-pApG-3' <=> Phosphate + 5'-ApG-3'
  58804, rxn54554; dG'0 -3.3 +/- 1.5 kcal/mol (dGPredictor); Rhea 58804, 58805, 58806, 58807
2 H2O + Cyclic GMP-AMP => AMP + 2 H+ + GMP
  58808, rxn54555; Rhea 58808, 58809, 58810, 58811
2 O2 + 4 H+ + luteothin + 4 reduced [2Fe-2S]-[ferredoxin] <=> 3 H2O + Aureothin + 4 oxidized [2Fe-2S]-[ferredoxin]
  58824, rxn54556; Rhea 58824, 58825, 58826, 58827; not balanced as written (CPDFORMERROR)
H2O + (9S,10R)-epoxy-octadecanoate <=> 9,10-Dihydroxystearic acid
  58828, rxn54557; dG'0 3.8 +/- 0.7 kcal/mol (eQuilibrator); Rhea 58828, 58829, 58830, 58831
3 O2 + 5 H+ + 24-Methylenecycloartanol + 6 Fe(II)-[cytochrome b5] <=> 4 H2O + 4alpha-carboxy-4beta,14alpha-dimethyl-9beta,19-cyclo-5alpha-ergost-24(241)-en-3beta-ol + 6 Fe(III)-[cytochrome b5]
  58832, rxn54558; Rhea 58832, 58833, 58834, 58835; not balanced as written (CPDFORMERROR)
O2 + 2 H+ + 24-Methylenecycloartanol + 2 Fe(II)-[cytochrome b5] <=> H2O + 4alpha-hydroxymethyl,4beta,14alpha-dimethyl-9beta,19-cyclo-5alpha-ergost-24(241)-en-3beta-ol + 2 Fe(III)-[cytochrome b5]
  58836, rxn54559; Rhea 58836, 58837, 58838, 58839; not balanced as written (CPDFORMERROR)
O2 + Cholesterol sulfate + reduced [NADPH--hemoprotein reductase] <=> H2O + H+ + (24S)-hydroxycholesterol 3-sulfate + oxidized [NADPH--hemoprotein reductase]
  58840, rxn54560; Rhea 58840, 58841, 58842, 58843; not balanced as written (CPDFORMERROR)
NAD + 8-Hydroxygeraniol <=> NADH + H+ + (6E)-8-Hydroxygeranial
  58848, rxn54561; dG'0 6.9 +/- 0.3 kcal/mol (eQuilibrator); Rhea 58848, 58849, 58850, 58851
NAD + 8-Hydroxygeraniol <=> NADH + H+ + (6E)-8-oxogeraniol
  58856, rxn54562; dG'0 6.9 +/- 0.3 kcal/mol (eQuilibrator); Rhea 58856, 58857, 58858, 58859
O2 + 2 H+ + 4alpha-hydroxymethyl,4beta,14alpha-dimethyl-9beta,19-cyclo-5alpha-ergost-24(241)-en-3beta-ol + 2 Fe(II)-[cytochrome b5] <=> 2 H2O + 4alpha-formyl,4beta,14alpha-dimethyl-9beta,19-cyclo-5alpha-ergost-24(241)-en-3beta-ol + 2 Fe(III)-[cytochrome b5]
  58860, rxn54563; Rhea 58860, 58861, 58862, 58863; not balanced as written (CPDFORMERROR)
O2 + H+ + 4alpha-formyl,4beta,14alpha-dimethyl-9beta,19-cyclo-5alpha-ergost-24(241)-en-3beta-ol + 2 Fe(II)-[cytochrome b5] <=> H2O + 4alpha-carboxy-4beta,14alpha-dimethyl-9beta,19-cyclo-5alpha-ergost-24(241)-en-3beta-ol + 2 Fe(III)-[cytochrome b5]
  58864, rxn54564; Rhea 58864, 58865, 58866, 58867; not balanced as written (CPDFORMERROR)
3 O2 + 5 H+ + 24-Methylene lophenol + 6 Fe(II)-[cytochrome b5] <=> 4 H2O + 4alpha-carboxy-ergosta-7,24(241)-dien-3beta-ol + 6 Fe(III)-[cytochrome b5]
  58868, rxn54565; Rhea 58868, 58869, 58870, 58871; not balanced as written (CPDFORMERROR)
O2 + 2 H+ + 24-Methylene lophenol + 2 Fe(II)-[cytochrome b5] <=> H2O + 4alpha-hydroxymethyl-ergosta-7,24(241)-dien-3beta-ol + 2 Fe(III)-[cytochrome b5]
  58872, rxn54566; Rhea 58872, 58873, 58874, 58875; not balanced as written (CPDFORMERROR)
O2 + 2 H+ + 4alpha-hydroxymethyl-ergosta-7,24(241)-dien-3beta-ol + 2 Fe(II)-[cytochrome b5] <=> 2 H2O + 4alpha-formyl-ergosta-7,24(241)-dien-3beta-ol + 2 Fe(III)-[cytochrome b5]
  58876, rxn54567; Rhea 58876, 58877, 58878, 58879; not balanced as written (CPDFORMERROR)
O2 + H+ + 4alpha-formyl-ergosta-7,24(241)-dien-3beta-ol + 2 Fe(II)-[cytochrome b5] <=> H2O + 4alpha-carboxy-ergosta-7,24(241)-dien-3beta-ol + 2 Fe(III)-[cytochrome b5]
  58880, rxn54568; Rhea 58880, 58881, 58882, 58883; not balanced as written (CPDFORMERROR)
2 O2 + 2 H+ + Donor-H2 + alpha-N-dichloroacetyl-p-aminophenylserinol <=> 2 H2O + Chloramphenicol + Sulfur-Acceptors
  58884, rxn54569; Rhea 58884, 58885, 58886, 58887; not balanced as written (CI:-2)
2 O2 + 2 H+ + ABEE + Donor-H2 <=> 2 H2O + 4-Nitrobenzoic acid + Sulfur-Acceptors
  58888, rxn54570; Rhea 58888, 58889, 58890, 58891; not balanced as written (CI:-2)
H2O + 1-carboxybiuret => NH3 + urea-1,3-dicarboxylate
  58900, rxn54571; MetaCyc RXN-20063; Rhea 58900, 58901, 58902, 58903
16 NADPH + 24 H+ + 8 D-methylmalonyl-CoA + hexadecanoyl-[(hydroxy)phthioceranic acid synthase] <=> 8 H2O + 16 NADP + 8 CoA + 8 CO2 + C40-phthioceranyl-[(hydroxy)phthioceranic acid synthase]
  58904, rxn54572; Rhea 58904, 58905, 58906, 58907; not balanced as written (CPDFORMERROR)
14 NADPH + 21 H+ + 7 D-methylmalonyl-CoA + hexadecanoyl-[(hydroxy)phthioceranic acid synthase] <=> 7 H2O + 14 NADP + 7 CoA + 7 CO2 + C37-phthioceranyl-[(hydroxy)phthioceranic acid synthase]
  58908, rxn54573; Rhea 58908, 58909, 58910, 58911; not balanced as written (CPDFORMERROR)
O2 + 2 H+ + Supraene + 2 Fe(II)-[cytochrome b5] <=> H2O + Squalene 2,3-oxide + 2 Fe(III)-[cytochrome b5]
  58916, rxn54574; Rhea 58916, 58917, 58918, 58919; not balanced as written (CPDFORMERROR)
4 NADPH + 9 H+ + Malonyl-CoA + 4 D-methylmalonyl-CoA + 4-nitrobenzoyl-CoA => 3 H2O + 4 NADP + 6 CoA + 5 CO2 + demethylluteothin
  58932, rxn54575; Rhea 58932, 58933, 58934, 58935
NADH + H+ + 2 Geranylgeranyl diphosphate => NAD + 2 PPi + lycopaoctaene
  58936, rxn54576; Rhea 58936, 58937, 58938, 58939
NADH + H+ + Prephytoene diphosphate => NAD + PPi + lycopaoctaene
  58940, rxn54577; Rhea 58940, 58941, 58942, 58943
6 NADPH + 13 H+ + Malonyl-CoA + 6 D-methylmalonyl-CoA + 4-nitrobenzoyl-CoA => 5 H2O + 6 NADP + 8 CoA + 7 CO2 + demethyldeoxyspectinabilin
  58944, rxn54578; MetaCyc RXN-20242; Rhea 58944, 58945, 58946, 58947
UDP-N-acetylglucosamine + 4-O-[(D-ribitylphospho)(n)-di{(2R)-glycerylphospho}]-N-acetyl-beta-D-mannosaminyl-(1->4)-N-acetyl-alpha-D-glucosaminyl di-trans,octa-cis-undecaprenyl diphosphate <=> UDP + H+ + 4-O-([3-N-acetyl-beta-D-glucosaminyl-1-D-ribitylphospho](n)-di{[2R]-1-glycerylphospho})-N-acetyl-beta-D-mannosaminyl-(1->4)-N-acetyl-alpha-D-glucosaminyl di-trans,octa-cis-undecaprenyl diphosphate
  58948, rxn54579; Rhea 58948, 58949, 58950, 58951; not balanced as written (CPDFORMERROR)
UDP-glucose + (20S)-protopanaxatriol <=> UDP + H+ + ginsenoside Rh1
  58952, rxn54580; dG'0 -1.4 +/- 0.6 kcal/mol (eQuilibrator); Rhea 58952, 58953, 58954, 58955
S-Adenosyl-L-methionine + a ribonucleotide in RNA <=> S-Adenosyl-homocysteine + H+ + a 2'-O-methylribonucleotide in RNA
  58956, rxn54581; Rhea 58956, 58957, 58958, 58959; not balanced as written (CPDFORMERROR)
H2O + O2 + hexanal => H2O2 + H+ + Hexanoate
  58964, rxn54582; dG'0 -41.5 +/- 1.1 kcal/mol (Group contribution); Rhea 58964, 58965, 58966, 58967
H2O + O2 + Vanillin => H2O2 + H+ + Vanillate
  58972, rxn54583; Rhea 58972, 58973, 58974, 58975
H2O + O2 + Malonaldehyde => H2O2 + 3-Oxopropanoate
  58976, rxn54584; dG'0 -32.0 +/- 0.8 kcal/mol (Group contribution); Rhea 58976, 58977, 58978, 58979
H2O + O2 + citral => H2O2 + H+ + 3,7-dimethylocta-2,6-dienoate
  58980, rxn54585; Rhea 58980, 58981, 58982, 58983
H2O + O2 + Propenal => H2O2 + H+ + Acrylate
  58984, rxn54586; Rhea 58984, 58985, 58986, 58987
H2O + O2 + 4-hydroxy-2-nonenal => H2O2 + H+ + (E)-4-hydroxynon-2-enoate
  58988, rxn54587; Rhea 58988, 58989, 58990, 58991
H2O + O2 + Indole-3-carbaldehyde => H2O2 + H+ + Indole-3-carboxylate
  58996, rxn54588; Rhea 58996, 58997, 58998, 58999
H2O + O2 + Propanal => H2O2 + H+ + Propionate
  59000, rxn54589; dG'0 -41.5 +/- 0.6 kcal/mol (Group contribution); Rhea 59000, 59001, 59002, 59003
H2O + O2 + Dodecanal => H2O2 + H+ + ddca
  59004, rxn54590; Rhea 59004, 59005, 59006, 59007
H2O + O2 + Salicylaldehyde => H2O2 + H+ + SALC
  59008, rxn54591; Rhea 59008, 59009, 59010, 59011
H2O + 1,2,3-tri-(9Z,12Z)-octadecadienoylglycerol <=> H+ + Linoleate + di-(9Z,12Z)-octadecadienoylglycerol
  59020, rxn54592; Rhea 59020, 59021, 59022, 59023; not balanced as written (MI:C:-18/H:-32/O:-1/R:2)
H2O + glycerol tripalmitate <=> H+ + Palmitate + dihexadecanoylglycerol
  59024, rxn54593; Rhea 59024, 59025, 59026, 59027; not balanced as written (MI:C:-16/H:-32/O:-1/R:2)
3 O2 + 5 H+ + 24-Ethylidene lophenol + 6 Fe(II)-[cytochrome b5] <=> 4 H2O + 4alpha-carboxy-stigmasta-7,24(241)-dien-3beta-ol + 6 Fe(III)-[cytochrome b5]
  59028, rxn54594; Rhea 59028, 59029, 59030, 59031; not balanced as written (CPDFORMERROR)
O2 + 2 H+ + 24-Ethylidene lophenol + 2 Fe(II)-[cytochrome b5] <=> H2O + 4alpha-hydroxymethyl-stigmasta-7,24(241)-dien-3beta-ol + 2 Fe(III)-[cytochrome b5]
  59032, rxn54595; Rhea 59032, 59033, 59034, 59035; not balanced as written (CPDFORMERROR)
O2 + 2 H+ + 4alpha-hydroxymethyl-stigmasta-7,24(241)-dien-3beta-ol + 2 Fe(II)-[cytochrome b5] <=> 2 H2O + 4alpha-formyl-stigmasta-7,24(241)-dien-3beta-ol + 2 Fe(III)-[cytochrome b5]
  59036, rxn54596; Rhea 59036, 59037, 59038, 59039; not balanced as written (CPDFORMERROR)
O2 + H+ + 4alpha-formyl-stigmasta-7,24(241)-dien-3beta-ol + 2 Fe(II)-[cytochrome b5] <=> H2O + 4alpha-carboxy-stigmasta-7,24(241)-dien-3beta-ol + 2 Fe(III)-[cytochrome b5]
  59040, rxn54597; Rhea 59040, 59041, 59042, 59043; not balanced as written (CPDFORMERROR)
UDP-glucose + Dammarenediol II <=> UDP + H+ + (20S)-20-O-(beta-D-glucosyl)-3-hydroxydammarene
  59044, rxn54598; Rhea 59044, 59045, 59046, 59047
H+ + D-Ornithine => CO2 + Putrescine
  59048, rxn54599; MetaCyc RXN-20175; Rhea 59048, 59049, 59050, 59051
H+ + D-Lysine => CO2 + Cadaverine
  59052, rxn54600; MetaCyc RXN-20176; Rhea 59052, 59053, 59054, 59055
NAD + 2 MTTL <=> NADH + H+ + Methyl disulfide
  59056, rxn54601; dG'0 5.7 +/- 0.5 kcal/mol (eQuilibrator); MetaCyc RXN-20086; Rhea 59056, 59057, 59058, 59059
H2O + 20(S)-ginsenoside Rg3 => D-Glucose + (20S)-ginsenoside Rh2
  59060, rxn54602; dG'0 -3.2 +/- 0.4 kcal/mol (eQuilibrator); Rhea 59060, 59061, 59062, 59063
S-Adenosyl-L-methionine + demethylluteothin <=> S-Adenosyl-homocysteine + H+ + luteothin
  59064, rxn54603; MetaCyc RXN-20209; Rhea 59064, 59065, 59066, 59067
S-Adenosyl-L-methionine + demethyldeoxyspectinabilin <=> S-Adenosyl-homocysteine + H+ + deoxyspectinabilin
  59068, rxn54604; MetaCyc RXN-20237; Rhea 59068, 59069, 59070, 59071
2 S-Adenosyl-L-methionine + Donor-H2 + 2-hydroxyethylphosphonate-CMP <=> S-Adenosyl-homocysteine + L-Methionine + 5'-Deoxyadenosine + Sulfur-Acceptors + 2-hydroxyprophylphosphonate-CMP
  59072, rxn54605; Rhea 59072, 59073, 59074, 59075; not balanced as written (CI:-2)
2 GDP-mannose + DIP <=> 2 GDP + 2 H+ + 2-O-(beta-D-mannosyl-(1->2)-beta-D-mannosyl)-bis(myo-inositol) 1,3'-phosphate
  59076, rxn54606; MetaCyc RXN-19967; Rhea 59076, 59077, 59078, 59079
GDP-mannose + DIP <=> GDP + H+ + 2-O-(beta-D-mannosyl)-bis(myo-inositol) 1,3'-phosphate
  59080, rxn54607; MetaCyc RXN-19965; Rhea 59080, 59081, 59082, 59083
GDP-mannose + 2-O-(beta-D-mannosyl)-bis(myo-inositol) 1,3'-phosphate <=> GDP + H+ + 2-O-(beta-D-mannosyl-(1->2)-beta-D-mannosyl)-bis(myo-inositol) 1,3'-phosphate
  59084, rxn54608; MetaCyc RXN-19966; Rhea 59084, 59085, 59086, 59087
Sucrose + [(1->3)-alpha-D-glucosyl](n) <=> D-Fructose + [(1->3)-alpha-D-glucosyl](n+1)
  59092, rxn54609; Rhea 59092, 59093, 59094, 59095; not balanced as written (CPDFORMERROR)
UDP-glucose + monoglucosyl-enterobactin => UDP + H+ + diglucosyl-enterobactin
  59096, rxn54610; dG'0 -14.0 +/- 0.7 kcal/mol (eQuilibrator); MetaCyc RXN-20005; Rhea 59096, 59097, 59098, 59099
UDP-glucose + diglucosyl-enterobactin => UDP + H+ + triglucosyl-enterobactin
  59100, rxn54611; dG'0 -14.0 +/- 0.7 kcal/mol (eQuilibrator); MetaCyc RXN-20006; Rhea 59100, 59101, 59102, 59103
Chenodiol + Dolichyl beta-D-glucosyl phosphate <=> H+ + Dolichyl phosphate + beta-D-glucosyl-(1->3)-O-chenodeoxycholate
  59104, rxn54612; Rhea 59104, 59105, 59106, 59107
Chenodiol + 1-O-n-octyl-beta-D-glucopyranoside <=> 1-Octanol + beta-D-glucosyl-(1->3)-O-chenodeoxycholate
  59108, rxn54613; dG'0 1.4 +/- 0.4 kcal/mol (eQuilibrator); Rhea 59108, 59109, 59110, 59111
O2 + Protein dithiol <=> H2O2 + Protein disulfide
  59116, rxn54614; Rhea 59116, 59117, 59118, 59119
H+ + 2-[(L-alanin-3-ylcarbamoyl)methyl]-2-hydroxybutanedioate => CO2 + 2-[(2-aminoethylcarbamoyl)methyl]-2-hydroxybutanedioate
  59120, rxn54615; Rhea 59120, 59121, 59122, 59123
ATP + Citrate + L-2,3-Diaminopropionate <=> PPi + AMP + 2-[(L-alanin-3-ylcarbamoyl)methyl]-2-hydroxybutanedioate
  59124, rxn54616; Rhea 59124, 59125, 59126, 59127
ATP + L-2,3-Diaminopropionate + 2-[(2-aminoethylcarbamoyl)methyl]-2-hydroxybutanedioate <=> PPi + AMP + 2-[(L-alanin-3-ylcarbamoyl)methyl]-3-(2-aminoethylcarbamoyl)-2-hydroxypropanoate
  59128, rxn54617; Rhea 59128, 59129, 59130, 59131
ATP + 2-Oxoglutarate + 2-[(L-alanin-3-ylcarbamoyl)methyl]-3-(2-aminoethylcarbamoyl)-2-hydroxypropanoate <=> PPi + AMP + H+ + staphyloferrin B
  59132, rxn54618; dG'0 -8.4 +/- 0.7 kcal/mol (eQuilibrator); Rhea 59132, 59133, 59134, 59135
10-Formyldihydrofolate + AICAR <=> Dihydrofolate + FAICAR
  59144, rxn54619; Rhea 59144, 59145, 59146, 59147
ATP + Arachidic acid + holo-[(phenol)carboxyphthiodiolenone synthase] <=> PPi + AMP + icosanoyl-[(phenol)carboxyphthiodiolenone synthase]
  59156, rxn54620; Rhea 59156, 59157, 59158, 59159; not balanced as written (CPDFORMERROR)
ATP + Docosanoate + holo-[(phenol)carboxyphthiodiolenone synthase] <=> PPi + AMP + docosanoyl-[(phenol)carboxyphthiodiolenone synthase]
  59160, rxn54621; Rhea 59160, 59161, 59162, 59163; not balanced as written (CPDFORMERROR)
ATP + Palmitate + holo-[(hydroxy)phthioceranic acid synthase] <=> PPi + AMP + hexadecanoyl-[(hydroxy)phthioceranic acid synthase]
  59164, rxn54622; Rhea 59164, 59165, 59166, 59167; not balanced as written (CPDFORMERROR)
ATP + ocdca + holo-[(hydroxy)phthioceranic acid synthase] <=> PPi + AMP + octadecanoyl-[(hydroxy)phthioceranic acid synthase]
  59168, rxn54623; Rhea 59168, 59169, 59170, 59171; not balanced as written (CPDFORMERROR)
(hexadecanoyl)adenylate + holo-[(hydroxy)phthioceranic acid synthase] <=> AMP + H+ + hexadecanoyl-[(hydroxy)phthioceranic acid synthase]
  59172, rxn54624; Rhea 59172, 59173, 59174, 59175; not balanced as written (CPDFORMERROR)
(arachidoyl)adenylate + holo-[(phenol)carboxyphthiodiolenone synthase] <=> AMP + H+ + icosanoyl-[(phenol)carboxyphthiodiolenone synthase]
  59196, rxn54625; Rhea 59196, 59197, 59198, 59199; not balanced as written (CPDFORMERROR)
(behenoyl)adenylate + holo-[(phenol)carboxyphthiodiolenone synthase] <=> AMP + H+ + docosanoyl-[(phenol)carboxyphthiodiolenone synthase]
  59204, rxn54626; Rhea 59204, 59205, 59206, 59207; not balanced as written (CPDFORMERROR)
(octadecanoyl)adenylate + holo-[(hydroxy)phthioceranic acid synthase] <=> AMP + H+ + octadecanoyl-[(hydroxy)phthioceranic acid synthase]
  59212, rxn54627; Rhea 59212, 59213, 59214, 59215; not balanced as written (CPDFORMERROR)
H+ + Indoleacetate => CO2 + Skatole
  59216, rxn54628; MetaCyc RXN-20090; Rhea 59216, 59217, 59218, 59219
Geranylgeranyl diphosphate <=> PPi + hydropyrene
  59224, rxn54629; Rhea 59224, 59225, 59226, 59227
6-sulfo-alpha-D-quinovose <=> 6-sulfo-beta-D-quinovose
  59228, rxn54630; dG'0 0.0 +/- 0.0 kcal/mol (eQuilibrator); MetaCyc RXN-20061; Rhea 59228, 59229, 59230, 59231
H2O + Geranylgeranyl diphosphate <=> PPi + hydropyrenol
  59232, rxn54631; Rhea 59232, 59233, 59234, 59235
Geranylgeranyl diphosphate => PPi + isoelisabethatriene
  59236, rxn54632; MetaCyc RXN-20048; Rhea 59236, 59237, 59238, 59239
H2O + 2 H+ + ferric 2,3-dihydroxybenzoylserine <=> 2,3-Dihydroxy-N-benzoyl-L-serine + Fe(III)-[N-(2,3-dihydroxybenzoyl)-L-serine]2
  59260, rxn54633; Rhea 59260, 59261, 59262, 59263